Curated chemical-gene interactions, Comparative Toxicogenomics Database (part 2 of 2)
Organism: Homo sapiens

- [Plant Extracts co-treated with the compound] results in decreased expression of RNR2 mRNA (PMID 34015425)
- [the compound co-treated with ochratoxin A] results in decreased expression of RNR2 mRNA (PMID 34015425)
- Fulvestrant inhibits the reaction [the compound results in increased expression of ROCK1 protein] (PMID 39306225)
- Y 27632 inhibits the reaction [the compound results in increased expression of ROCK1 protein] (PMID 39306225)
- Fulvestrant inhibits the reaction [the compound results in increased expression of ROCK2 protein] (PMID 39306225)
- Y 27632 inhibits the reaction [the compound results in increased expression of ROCK2 protein] (PMID 39306225)
- [the compound co-treated with Aflatoxin B1] results in increased expression of SERPINE1 mRNA (PMID 28965971)
- [Plant Extracts co-treated with the compound] results in decreased expression of SRXN1 mRNA (PMID 34015425)
- [the compound co-treated with ochratoxin A] results in decreased expression of SRXN1 mRNA (PMID 34015425)
- [deoxynivalenol co-treated with the compound] affects the expression of TF mRNA (PMID 28865950)
- [deoxynivalenol co-treated with the compound] results in increased expression of TF mRNA (PMID 28935499)
- deoxynivalenol promotes the reaction [the compound results in increased expression of TFF1 mRNA] (PMID 35588983)
- the compound binds to and results in increased activity of THRA protein (PMID 33049310)
- [15-acetyldeoxynivalenol co-treated with 3-acetyldeoxynivalenol co-treated with deoxynivalenol co-treated with zearalenol co-treated with the compound] results in decreased activity of THRB protein (PMID 27481073)
- the compound inhibits the reaction [Triiodothyronine results in increased activity of THRB protein] (PMID 31077750)
- [Lipopolysaccharides co-treated with the compound] results in increased secretion of TNF protein (PMID 32328699)
- [the compound co-treated with Aflatoxin B1] promotes the reaction [deoxynivalenol results in increased expression of TP53 mRNA] (PMID 30668976)
- [the compound co-treated with Aflatoxin B1] results in increased expression of TP73 mRNA (PMID 28965971)
- [Plant Extracts co-treated with ochratoxin A co-treated with the compound] results in increased expression of TXNIP mRNA (PMID 34015425)
- [Plant Extracts co-treated with the compound] results in increased expression of TXNIP mRNA (PMID 34015425)
- [the compound co-treated with ochratoxin A] results in increased expression of TXNIP mRNA (PMID 34015425)
- [Plant Extracts co-treated with ochratoxin A co-treated with the compound co-treated with beauvericin] results in decreased expression of UCP2 mRNA (PMID 34015425)
- [Plant Extracts co-treated with ochratoxin A co-treated with the compound] results in increased expression of UCP2 mRNA (PMID 34015425)
- [Plant Extracts co-treated with the compound] results in increased expression of UCP2 mRNA (PMID 34015425)
- UGT1A1 protein results in increased glucuronidation of the compound (PMID 14557274)
- UGT1A10 protein results in increased glucuronidation of the compound (PMID 14557274)
- UGT1A7 protein results in increased glucuronidation of the compound (PMID 14557274)
- UGT1A8 protein results in increased glucuronidation of the compound (PMID 14557274)
- UGT1A9 protein results in increased glucuronidation of the compound (PMID 14557274)

Effects on cell and tissue processes:
- [bisphenol A co-treated with the compound] results in increased alkaline phosphatase activity, in Endometrium, Cell Line, Tumor, Intracellular Space (PMID 31733320)
- daidzein promotes the reaction [the compound results in increased alkaline phosphatase activity], in Endometrium, Cell Line, Tumor (PMID 35986755)
- Equol promotes the reaction [the compound results in increased alkaline phosphatase activity], in Endometrium, Cell Line, Tumor (PMID 35986755)
- Genistein promotes the reaction [the compound results in increased alkaline phosphatase activity], in Endometrium, Cell Line, Tumor (PMID 35986755)
- the compound affects the reaction [glycitein affects alkaline phosphatase activity], in Endometrium, Cell Line, Tumor (PMID 35986755)
- the compound promotes the reaction [daidzein results in increased alkaline phosphatase activity], in Endometrium, Cell Line, Tumor (PMID 35986755)
- the compound promotes the reaction [Equol results in increased alkaline phosphatase activity], in Endometrium, Cell Line, Tumor (PMID 35986755)
- the compound results in increased alkaline phosphatase activity, in Endometrium, Cell Line, Tumor, Intracellular Space (PMID 31733320)
- the compound results in increased alkaline phosphatase activity, in Endometrium, Cell Line, Tumor (PMID 35986755)
- Vitamin E inhibits the reaction [the compound results in increased apoptotic DNA fragmentation], in Colon, Caco-2 Cells (PMID 14580790)
- Vitamin E inhibits the reaction [the compound results in increased apoptotic DNA fragmentation], in Tongue, Keratinocytes, Cell Line, Tumor (PMID 14580790)
- the compound results in increased apoptotic DNA fragmentation, in Colon, Caco-2 Cells (PMID 14580790)
- the compound results in increased apoptotic DNA fragmentation, in Tongue, Keratinocytes, Cell Line, Tumor (PMID 14580790)
- Vitamin E inhibits the reaction [the compound results in increased apoptotic process], in Colon, Caco-2 Cells (PMID 14580790)
- Vitamin E inhibits the reaction [the compound results in increased apoptotic process], in Tongue, Keratinocytes, Cell Line, Tumor (PMID 14580790)
- [the compound co-treated with deoxynivalenol] results in increased apoptotic process, in Hep G2 Cells (PMID 35090964)
- the compound results in increased apoptotic process, in Colon, Caco-2 Cells (PMID 14580790)
- the compound results in increased apoptotic process, in Tongue, Keratinocytes, Cell Line, Tumor (PMID 14580790)
- the compound results in increased apoptotic process, in Hep G2 Cells (PMID 27757495)
- the compound results in decreased cell cycle, in Colon, Caco-2 Cells (PMID 14580790)
- the compound results in decreased cell cycle, in Tongue, Keratinocytes, Cell Line, Tumor (PMID 14580790)
- the compound results in increased cell death, in Caco-2 Cells (PMID 27757495)
- Aflatoxin B1 affects the reaction [the compound results in decreased cell growth], in Caco-2 Cells (PMID 30668976)
- [Aflatoxin B1 co-treated with deoxynivalenol] affects the reaction [the compound results in decreased cell growth], in Caco-2 Cells (PMID 30668976)
- deoxynivalenol affects the reaction [the compound results in decreased cell growth], in Caco-2 Cells (PMID 30668976)
- [deoxynivalenol co-treated with the compound] affects the reaction [Aflatoxin B1 results in decreased cell growth], in Caco-2 Cells (PMID 30668976)
- the compound affects the reaction [Aflatoxin B1 results in decreased cell growth], in Caco-2 Cells (PMID 30668976)
- the compound affects the reaction [deoxynivalenol results in decreased cell growth], in Caco-2 Cells (PMID 30668976)
- [the compound co-treated with Aflatoxin B1] affects the reaction [deoxynivalenol results in decreased cell growth], in Caco-2 Cells (PMID 30668976)
- the compound results in decreased cell growth, in Caco-2 Cells (PMID 30668976)
- the compound results in decreased cell population proliferation, in Hep G2 Cells (PMID 27757495)
- the compound results in decreased cell population proliferation, in Caco-2 Cells (PMID 27757495)
- the compound results in increased cell population proliferation, in Ovary, Epithelial Cells, Cell Line, Tumor (PMID 33419253)
- [3-(6-isobutyl-9-methoxy-1,4-dioxo-1,2,3,4,6,7,12,12a-octahydropyrazino(1',2'-1,6)pyrido(3,4-b)indol-3-yl)propionic acid tert-butyl ester results in increased susceptibility to the compound] which results in decreased cellular metabolic process, in Trophoblasts, Cell Line, Tumor (PMID 30610963)
- [anandamide results in increased susceptibility to the compound] which results in decreased cellular metabolic process, in Trophoblasts, Cell Line, Tumor (PMID 30610963)
- daidzein affects the reaction [the compound affects cellular metabolic process], in Endometrium, Cell Line, Tumor (PMID 35986755)
- Equol affects the reaction [the compound affects cellular metabolic process], in Endometrium, Cell Line, Tumor (PMID 35986755)
- Genistein affects the reaction [the compound affects cellular metabolic process], in Endometrium, Cell Line, Tumor (PMID 35986755)
- glycitein affects the reaction [the compound affects cellular metabolic process], in Endometrium, Cell Line, Tumor (PMID 35986755)
- MIR221 mRNA inhibits the reaction [[the compound co-treated with deoxynivalenol] results in decreased cellular metabolic process], in Hep G2 Cells (PMID 35090964)
- the compound affects cellular metabolic process, in Endometrium, Cell Line, Tumor (PMID 35986755)
- the compound affects the reaction [daidzein affects cellular metabolic process], in Endometrium, Cell Line, Tumor (PMID 35986755)
- the compound affects the reaction [Equol affects cellular metabolic process], in Endometrium, Cell Line, Tumor (PMID 35986755)
- the compound affects the reaction [Genistein affects cellular metabolic process], in Endometrium, Cell Line, Tumor (PMID 35986755)
- the compound affects the reaction [glycitein affects cellular metabolic process], in Endometrium, Cell Line, Tumor (PMID 35986755)
- [the compound co-treated with deoxynivalenol] results in decreased cellular metabolic process, in Hep G2 Cells (PMID 35090964)
- the compound results in decreased cellular metabolic process, in Hep G2 Cells (PMID 32119988, 35090964)
- the compound affects cellular response to mycotoxin, in Bone Marrow, Cell Line, Tumor (PMID 24412706)
- the compound results in increased DNA methylation on cytosine, in Hep G2 Cells (PMID 32119988)
- [3-(6-isobutyl-9-methoxy-1,4-dioxo-1,2,3,4,6,7,12,12a-octahydropyrazino(1',2'-1,6)pyrido(3,4-b)indol-3-yl)propionic acid tert-butyl ester results in decreased efflux transmembrane transporter activity] which results in decreased export of the compound, in Trophoblasts, Cell Line, Tumor (PMID 30610963)
- [anandamide results in decreased efflux transmembrane transporter activity] which results in decreased export of the compound, in Trophoblasts, Cell Line, Tumor (PMID 30610963)
- [3-(6-isobutyl-9-methoxy-1,4-dioxo-1,2,3,4,6,7,12,12a-octahydropyrazino(1',2'-1,6)pyrido(3,4-b)indol-3-yl)propionic acid tert-butyl ester results in decreased export across plasma membrane] which results in decreased export of the compound, in Trophoblasts, Cell Line, Tumor (PMID 30610963)
- [anandamide results in decreased export across plasma membrane] which results in decreased export of the compound, in Trophoblasts, Cell Line, Tumor (PMID 30610963)
- the compound affects glutathione metabolic process, in Hep G2 Cells (PMID 28477956)
- [the compound affects glutathione metabolic process] which results in decreased abundance of Glutathione, in Hep G2 Cells (PMID 28477956)
- [the compound co-treated with deoxynivalenol] results in increased glutathione peroxidase activity, in Hep G2 Cells (PMID 35090964)
- the compound results in increased histone H3-K27 trimethylation, in Hep G2 Cells (PMID 32119988)
- the compound results in increased histone H3-K9 acetylation, in Hep G2 Cells (PMID 32119988)
- the compound results in increased histone H3-K9 trimethylation, in Hep G2 Cells (PMID 32119988)
- [the compound co-treated with deoxynivalenol] results in increased inflammatory response, in Hep G2 Cells (PMID 35090964)
- Acetylcysteine inhibits the reaction [the compound affects negative regulation of mitochondrial membrane potential], in Bone Marrow, Cell Line, Tumor (PMID 24412706)
- the compound affects negative regulation of mitochondrial membrane potential, in Bone Marrow, Cell Line, Tumor (PMID 24412706)
- [15-acetyldeoxynivalenol co-treated with 3-acetyldeoxynivalenol co-treated with deoxynivalenol co-treated with zearalenol co-treated with the compound] results in increased nuclear estrogen receptor activity (PMID 27481073)
- [zearalenol co-treated with the compound] results in increased nuclear estrogen receptor activity (PMID 27481073)
- the compound results in increased nuclear estrogen receptor activity (PMID 27481073)
- alternariol promotes the reaction [the compound results in increased positive regulation of alkaline phosphatase activity], in Endometrium, Cell Line, Tumor (PMID 27401186)
- Fulvestrant inhibits the reaction [alternariol promotes the reaction [the compound results in increased positive regulation of alkaline phosphatase activity]], in Endometrium, Cell Line, Tumor (PMID 27401186)
- Fulvestrant inhibits the reaction [the compound results in increased positive regulation of alkaline phosphatase activity], in Endometrium, Cell Line, Tumor (PMID 27401186)
- the compound results in increased positive regulation of alkaline phosphatase activity, in Endometrium, Cell Line, Tumor (PMID 27401186)
- the compound affects positive regulation of apoptotic process, in Bone Marrow, Cell Line, Tumor (PMID 24412706)
- the compound results in increased positive regulation of apoptotic process, in Liver, Cell Line, Tumor (PMID 28935499)
- deoxynivalenol promotes the reaction [the compound results in decreased positive regulation of cell death], in Liver, Cell Line, Tumor (PMID 28935499)
- Fulvestrant inhibits the reaction [the compound results in increased positive regulation of cell migration], in Uterus, Endometrium, Cell Line, Tumor (PMID 39306225)
- Y 27632 inhibits the reaction [the compound results in increased positive regulation of cell migration], in Uterus, Endometrium, Cell Line, Tumor (PMID 39306225)
- the compound results in increased positive regulation of cell migration, in Uterus, Endometrium, Cell Line, Tumor (PMID 39306225)
- 1,3-bis(4-hydroxyphenyl)-4-methyl-5-(4-(2-piperidinylethoxy)phenol)-1H-pyrazole inhibits the reaction [the compound results in increased positive regulation of cell population proliferation], in MCF-7 Cells (PMID 28965971)
- [2-(2-amino-3-methoxyphenyl)-4H-1-benzopyran-4-one results in increased susceptibility to [the compound co-treated with Aflatoxin B1]] which results in increased positive regulation of cell population proliferation, in MCF-7 Cells (PMID 28965971)
- Aflatoxin B1 inhibits the reaction [the compound results in increased positive regulation of cell population proliferation], in MCF-7 Cells (PMID 28965971)
- alternariol inhibits the reaction [the compound results in increased positive regulation of cell population proliferation], in Endometrium, Cell Line, Tumor (PMID 27401186)
- [pyrazolanthrone results in increased susceptibility to [the compound co-treated with Aflatoxin B1]] which results in increased positive regulation of cell population proliferation, in MCF-7 Cells (PMID 28965971)
- [SB 203580 results in increased susceptibility to [the compound co-treated with Aflatoxin B1]] which results in increased positive regulation of cell population proliferation, in MCF-7 Cells (PMID 28965971)
- the compound promotes the reaction [deoxynivalenol results in decreased positive regulation of cell population proliferation], in Liver, Cell Line, Tumor (PMID 28935499)
- the compound results in increased positive regulation of cell population proliferation, in Endometrium, Cell Line, Tumor (PMID 27401186)
- the compound results in increased positive regulation of cell population proliferation, in Mammary Glands, Human, Cell Line, Tumor (PMID 28396216)
- the compound results in increased positive regulation of cell population proliferation, in MCF-7 Cells (PMID 28965971)
- Aflatoxin B1 inhibits the reaction [the compound results in increased positive regulation of DNA biosynthetic process], in MCF-7 Cells (PMID 28965971)
- the compound results in increased positive regulation of DNA biosynthetic process, in MCF-7 Cells (PMID 28965971)
- the compound results in increased positive regulation of glutathione peroxidase activity, in Hep G2 Cells (PMID 28477956)
- the compound results in increased positive regulation of intracellular estrogen receptor signaling pathway, in Mammary Glands, Human, Cell Line (PMID 25645597)
- the compound results in increased positive regulation of intracellular estrogen receptor signaling pathway, in Mammary Glands, Human, Cell Line, Tumor (PMID 28396216)
- the compound results in increased positive regulation of intracellular estrogen receptor signaling pathway, in MCF-7 Cells (PMID 28807876)
- the compound results in increased positive regulation of mitotic cell cycle, in MCF-7 Cells (PMID 28965971)
- the compound results in increased positive regulation of necrotic cell death, in Liver, Cell Line, Tumor (PMID 28935499)
- the compound results in increased positive regulation of reactive oxygen species biosynthetic process, in Hep G2 Cells (PMID 28477956)
- the compound results in increased positive regulation of superoxide dismutase activity, in Hep G2 Cells (PMID 28477956)
- Acetylcysteine inhibits the reaction [the compound affects reactive oxygen species metabolic process], in Bone Marrow, Cell Line, Tumor (PMID 24412706)
- MIR221 mRNA inhibits the reaction [[[the compound co-treated with deoxynivalenol] affects reactive oxygen species metabolic process] which results in increased abundance of Reactive Oxygen Species], in Hep G2 Cells (PMID 35090964)
- [Plant Extracts co-treated with ochratoxin A co-treated with the compound] affects reactive oxygen species metabolic process, in Endothelial Cells, Cell Line, Intracellular Space (PMID 34015425)
- [[Plant Extracts co-treated with ochratoxin A co-treated with the compound] affects reactive oxygen species metabolic process] which results in increased abundance of Reactive Oxygen Species, in Endothelial Cells, Cell Line, Intracellular Space (PMID 34015425)
- [Plant Extracts co-treated with ochratoxin A co-treated with the compound co-treated with beauvericin] affects reactive oxygen species metabolic process, in Endothelial Cells, Cell Line, Intracellular Space (PMID 34015425)
- [[Plant Extracts co-treated with ochratoxin A co-treated with the compound co-treated with beauvericin] affects reactive oxygen species metabolic process] which results in increased abundance of Reactive Oxygen Species, in Endothelial Cells, Cell Line, Intracellular Space (PMID 34015425)
- [Plant Extracts co-treated with the compound] affects reactive oxygen species metabolic process, in Endothelial Cells, Cell Line, Intracellular Space (PMID 34015425)
- [[Plant Extracts co-treated with the compound] affects reactive oxygen species metabolic process] which results in increased abundance of Reactive Oxygen Species, in Endothelial Cells, Cell Line, Intracellular Space (PMID 34015425)
- the compound affects reactive oxygen species metabolic process, in Bone Marrow, Cell Line, Tumor (PMID 24412706)
- [the compound co-treated with deoxynivalenol] affects reactive oxygen species metabolic process, in Hep G2 Cells (PMID 35090964)
- [[the compound co-treated with deoxynivalenol] affects reactive oxygen species metabolic process] which results in increased abundance of Reactive Oxygen Species, in Hep G2 Cells (PMID 35090964)
- the compound affects response to oxidative stress, in Bone Marrow, Cell Line, Tumor (PMID 24412706)
- [the compound co-treated with deoxynivalenol] results in decreased superoxide dismutase activity, in Hep G2 Cells (PMID 35090964)
- the compound results in increased wound healing, spreading of cells, in Ovary, Epithelial Cells, Cell Line, Tumor (PMID 33419253)

Compound: Zearalenone (MeSH D015025)
